gja2 (ZFIN:ZDB-GENE-040406-2)
GO-CAM causal activity model. Organism: Danio rerio.

Annotated activities:
- gja2 acts causally upstream of or within cell communication by electrical coupling [mutant phenotype: PMID 22075003]
- gja2 acts causally upstream of or within slow-twitch skeletal muscle fiber contraction [mutant phenotype: PMID 22075003]